Thermodynamics of the reactions of hypoxanthine phosphoribosyltransferase (EC 2.4.2.8), NIST TECRDB

IMP(aq) + pyrophosphate(aq) = hypoxanthine(aq) + 5-phospho--D-ribose 1-diphosphate(aq)
  97XU/EAD Method: radioactivity.
  - K' 3.3E-06, T 303.15 K, pH 7.4, rating B
guanine(aq) + 5-phospho--D-ribose 1-diphosphate(aq) = GMP(aq) + pyrophosphate(aq)
  Kim Y.-A.; King M.T.; Teague W.E. Jr.; Rufo G.A. Jr.; Veech R.L.; Passonneau J.V.; Am. J. Physiol.; 262 E344 (1992). Method: spectrophotometry and fluorimetry. Buffer: {Tris (0.025 mol dm-3) + HCl} and {(Na2HPO4 + NaH2PO4) (0.060 mol dm-3)}.
  - K' 100000, T 311.15 K, pH 7.4, pMg 3, I 0.25 M, rating A
hypoxanthine(aq) + 5-phospho--D-ribose 1-diphosphate(aq) = IMP(aq) + pyrophosphate(aq)
  Kim Y.-A.; King M.T.; Teague W.E. Jr.; Rufo G.A. Jr.; Veech R.L.; Passonneau J.V.; Am. J. Physiol.; 262 E344 (1992). Method: spectrophotometry and fluorimetry. Buffer: {Tris (0.025 mol dm-3) + HCl} and {(Na2HPO4 + NaH2PO4) (0.060 mol dm-3)}.
  - K' 100000, T 311.15 K, pH 7.4, pMg 3, I 0.25 M, rating A
GMP(aq) + hypoxanthine(aq) = IMP(aq) + guanine(aq)
  Salerno C.; Giacomello A.; Experientia; 38 1196 (1982). Method: spectrophotometry. Buffer: Tris (0.1 mol dm-3) + HCl.
  - K' 0.38, T 310.15 K, pH 7.4, rating C